solute carrier family 9 (sodium/hydrogen exchanger), member 3
KEGG ortholog K12040
Symbol: SLC9A3, NHE3

Pathways
Proximal tubule bicarbonate reclamation (map04964)
Protein digestion and absorption (map04974)
Bile secretion (map04976)
Mineral absorption (map04978)

Diseases
Congenital diarrhea (H01174)

Functional classification
KEGG Orthology (KO) > Brite Hierarchies > Protein families: signaling and cellular processes > Transporters
Transporters > Solute carrier family (SLC) > SLC9: Na+/H+ exchanger

Genes in model organisms
Homo sapiens (human): SLC9A3
Mus musculus (house mouse): Slc9a3
Drosophila melanogaster (fruit fly): Nhe2
Rattus norvegicus (rat): Slc9a3
Danio rerio (zebrafish): slc9a3.1, slc9a3.2

Cross-references
GO: 0015385
TC: 2.A.36.1.2 2.A.36.1.6 2.A.36.1.10

References
Praetorius J et al. NHE1, NHE2, and NHE3 contribute to regulation of intracellular pH in murine duodenal epithelial cells. Am J Physiol Gastrointest Liver Physiol 278:G197-206 (2000) doi:10.1152/ajpgi.2000.278.2.G197
Bonnici B and Wagner CA. Postnatal expression of transport proteins involved in acid-base transport in mouse kidney. Pflugers Arch 448:16-28 (2004) doi:10.1007/s00424-003-1227-4
Choe KP et al. NHE3 in an ancestral vertebrate: primary sequence, distribution, localization, and function in gills. Am J Physiol Regul Integr Comp Physiol 289:R1520-34 (2005) doi:10.1152/ajpregu.00048.2005
Brett CL et al. Evolutionary origins of eukaryotic sodium/proton exchangers. Am J Physiol Cell Physiol 288:C223-39 (2005) doi:10.1152/ajpcell.00360.2004
